MNXR155293: Citrate/fumaratetransporter

Reaction: citrate [side 1] + fumarate [side 2] = citrate [side 2] + fumarate [side 1]
Mass and charge balanced. Transport between compartments.
Compounds:
- citrate (MNXM1107752; chebi:16947), C6H5O7, charge -3, SMILES O=C([O-])CC(O)(CC(=O)[O-])C(=O)[O-]
- fumarate (MNXM737340; chebi:29806), C4H2O4, charge -2, SMILES O=C([O-])/C=C/C(=O)[O-]

The same reaction in each source database:
- BiGG CITFUMtm (Citrate/fumaratetransporter): Citrate [cytosol] + Fumarate [mitochondrion] = Fumarate [cytosol] + Citrate [mitochondrion]
- Rhea 71727: fumarate(in) + citrate(out) = fumarate(out) + citrate(in)
